Equation: dihydroxyfumarate + H(+) = 2-hydroxy-3-oxopropanoate + CO2
Left side:
- dihydroxyfumarate [dihydroxyfumarate(2−)]: CHEBI:17795; formula C4H2O6, charge -2; SMILES O=C([O-])/C(O)=C(\O)C(=O)[O-]
- H(+) [hydron]: CHEBI:15378; formula H, charge 1; SMILES [H+]
Right side:
- 2-hydroxy-3-oxopropanoate: CHEBI:57978; formula C3H3O4, charge -1; SMILES O=CC(O)C(=O)[O-]
- CO2 [carbon dioxide]: CHEBI:16526; formula CO2, charge 0; SMILES O=C=O
Reaction SMILES (left to right): O=C([O-])/C(O)=C(\O)C(=O)[O-].[H+]>>[H]C(=O)C(O)C(=O)[O-].O=C=O
Status: approved, chemically balanced.

Enzyme classification: EC 4.1.1.54, dihydroxyfumarate decarboxylase
Gene Ontology function: GO:0047858 dihydroxyfumarate decarboxylase activity
Cross-references: MetaCyc DIHYDROXYFUMARATE-DECARBOXYLASE-RXN; KEGG R03127
Comment: Published in: Fukumaga, K. Metabolism of dihydroxyfumarate, hydroxypyruvate, and their related compounds. I. Enzymic formation of xylulose in liver. J. Biochem. (Tokyo) 47 (1960) 741–754.
Rhea entry RHEA:13845.
